Molybdopterin biosynthesis in Brucella abortus (strain 2308)

Class: Cofactor biosynthesis

Member: GTP 3',8-cyclase, gene moaA (BAB1_0973), UniProt Q2YNT7, EC 4.1.99.22
  GTP + AH2 + S-adenosyl-L-methionine = (8S)-3',8-cyclo-7,8-dihydroguanosine 5'-triphosphate + 5'-deoxyadenosine + L-methionine + A + H(+) [RHEA:49576]
  Cofactors: [4Fe-4S] cluster
  Evidence for the pathway: by sequence model
Member: Cyclic pyranopterin monophosphate synthase, gene moaC (BAB1_1165), UniProt Q2YRR3, EC 4.6.1.17
  (8S)-3',8-cyclo-7,8-dihydroguanosine 5'-triphosphate = cyclic pyranopterin phosphate + diphosphate [RHEA:49580]
  Evidence for the pathway: by sequence model
